Decrease, Chlorophyll synthesis leads to Decrease, Light harvest capacity
Key event relationship 1665, AOP-Wiki
Upstream event: Decrease, Chlorophyll synthesis
Downstream event: Decrease, Light harvest capacity

Part of:
- Reduction in photophosphorylation leading to growth inhibition in aquatic plants (AOP 245)